Curated chemical-gene interactions, Comparative Toxicogenomics Database
Organism: Alligator mississippiensis

Interactions in context:
- the compound inhibits the reaction [Estradiol binds to ESR1 protein] (PMID 9118873)

Compound: alachlor (MeSH C000188)
